Enzyme: EIF2AK1
Organism: Homo sapiens
Modification: phosphorylation
Protein name: Eukaryotic translation initiation factor 2-alpha kinase 1

Substrates and sites (the sources may list a subunit or partner of the modifying enzyme):
1. EIF2AK1: Thr488 [KEA; PMID 12767237]
2. EIF2S1: Ser49 [HPRD, KEA, PhosphoNetworks, PhosphoSite, SIGNOR, phosphoELM; PMID 16288713, 2116318, 3352609, 10563826]; Ser52 [HPRD, KEA, PhosphoNetworks, PhosphoSite, REACH, SIGNOR, Sparser, phosphoELM; PMID 10542257, 1677563, 9819435, 10504407, 11337501, 16179258, 3352609, 8099443, 9930704, 11041858, 19583950, 24706853, 28670265, 28781602, 31838023, 32455578, 32984844, 34315882]